FORMATE transport in Acinetobacter baumannii AYE
Subsystem of iCN718, a genome-scale metabolic model of Acinetobacter baumannii AYE. It holds 1 reaction.

reaction | equation | compartment | EC | gene rule | PMID
FORt: Formate transport via diffusion | Formate [extracellular space] -> Formate [cytosol] | several | - | - | -